Precorrin 8 (cpd03835) in ModelSEED biochemistry

formula C45H53N4O14, charge -7, mass 873.0; SMILES CC1=C(CCC(=O)[O-])C2=N[C@@]1(C)CC1=N/C(=C(/C)C3=N[C@@](C)([C@@H]4N=C(C2C)[C@](C)(CCC(=O)[O-])[C@H]4CC(=O)[O-])[C@@](C)(CC(=O)[O-])[C@@H]3CCC(=O)[O-])[C@@](C)(CC(=O)[O-])[C@@H]1CCC(=O)[O-]; InChIKey IGCZFSMEIXUSJY-FKUSVXTQSA-G

Synonyms: 3,3',3'',3'''-[(1R,2S,3S,7S,8S,11S,17R,18R,19R)-2,7,18-tris(carboxylatomethyl)-1,2,5,7,11,12,15,17-octamethylcorrin-3,8,13,17-tetrayl]tetrapropanoate; Precorrin 8X; Precorrin-8X; precorrin-8X; precorrin-8x

KEGG C06408; MetaCyc CPD-686; ChEBI 58581; BiGG pre8

Formed in:
- 2 S-Adenosyl-L-methionine + Precorrin 6B <=> CO2 + 2 S-Adenosyl-homocysteine + 2 H+ + Precorrin 8 (rxn03491, EC 2.1.1.132)
- S-Adenosyl-L-methionine + precorrin-7 <=> S-Adenosyl-homocysteine + 2 H+ + Precorrin 8 (rxn42977)
- 2 S-Adenosyl-L-methionine + precorrin-6B <=> CO2 + 2 S-Adenosyl-homocysteine + 2 H+ + Precorrin 8 (rxn49143)
Consumed in:
- 2 H+ + Precorrin 8 <=> Hydrogenobyrinate (rxn03512, EC 5.4.1.2, 5.4.99.61)
- 2 H+ + Precorrin 8 <=> hydrogenobyrinate (rxn49482)